# ubiquitin conjugation factor E4 A
KEGG ortholog K10596
Symbol: UBE4A
EC: 2.3.2.27

Pathways
* Ubiquitin mediated proteolysis (map04120)

Diseases
* Neurodevelopmental disorder with defects of ubiquitin-proteasome system (H02715)

Functional classification
* KEGG Orthology (KO) > Brite Hierarchies > Protein families: genetic information processing > Ubiquitin system
* Enzymes > 2. Transferases > 2.3  Acyltransferases > 2.3.2  Aminoacyltransferases > 2.3.2.27  RING-type E3 ubiquitin transferase
* Ubiquitin system > Ubiquitin ligases (E3) > U-box type E3

Genes in model organisms
* Homo sapiens (human): UBE4A
* Mus musculus (house mouse): Ube4a
* Drosophila melanogaster (fruit fly): Ube4A
* Rattus norvegicus (rat): Ube4a
* Danio rerio (zebrafish): ube4a

References
* Sakiyama T et al. Autoantibodies against ubiquitination factor E4A (UBE4A) are associated with severity of Crohn's disease. Inflamm Bowel Dis 14:310-7 (2008) doi:10.1002/ibd.20328
